Organism: Homo sapiens

Regulation collected from pathway and interaction resources:
1. DDR1 (Epithelial discoidin domain-containing receptor 1) acts on [this gene product] [HPRD, PhosphoPoint; PMID 9659900]
2. AR (Androgen receptor) regulates transcription of [this gene product] [HTRIdb; PMID 20610535]
3. CEBPZ (CCAAT/enhancer-binding protein zeta) represses transcription of [this gene product] [DoRothEA-A, HTRI, HTRIdb, TRRUST, DoRothEA confidence A; PMID 12805369]
4. EGR1 (Early growth response protein 1) induces transcription of [this gene product] [SIGNOR; PMID 21931594]
5. LEF1 (Lymphoid enhancer-binding factor 1) induces transcription of [this gene product] [ExTRI, GEREDB, NTNU.Curated, Pavlidis2021; PMID 18280717]
6. MYCN (N-myc proto-oncogene protein) induces transcription of [this gene product] [HTRI, HTRIdb, DoRothEA confidence D; PMID 16093321]

Intercellular roles and location: ecm, extracellular, intracellular, secreted

Target: COL11A1
Identifier: P12107
Protein name: Collagen alpha-1(XI) chain